Genistein
Micropogonias undulatus, Comparative Toxicogenomics Database, MeSH D019833

Genistein binds to protein:
- ESR1, ESR2A, ESR2B (PMID 15001543)
